Proposed signaling pathway of cathepsin B and L
Interleukin-6/soluble IL-6 receptor-induced secretion of cathepsin B and L from human gingival fibroblasts is regulated by caveolin-1 and ERK1/2 pathways. Ayaka Goto, et al. Front Dent Med. 2025;6(NA). PMC11933118, F6

Proposed signaling pathway of cathepsin B and L. Stimulation of the IL-6/sIL-6R complex increases the extracellular secretion of active precursors of cathepsins B and L in HGFs. In addition, Cav-1 and ERK1/2 are implicated in the secretion of cathepsin B precursors

Candidate Homo sapiens genes, from OCR of the figure and alias matching: IL6, IL6ST, LRPPRC, CTSA, CTSB, CTSC, CTSD, CTSE, CTSF, CTSG, CTSH, CTSK, CTSL, CTSO, CTSS, CTSV, CTSW, CTSZ, MAPK3, MAPK1, MAPK8, MAPK9, MAPK10
